MNXR201603: reaction in the MetaNetX namespace

Reaction: 5-phosphomethyl-dUMP in DNA + L-serine = 5-O-(L-seryl)-dTMP in DNA + phosphate
Not balanced or not checked.
Compounds:
- 5-phosphomethyl-dUMP in DNA (MNXM1563360; rheaG:18039)
- L-serine (MNXM737787; chebi:33384), C3H7NO3, charge 0, SMILES [NH3+][C@@H](CO)C(=O)[O-]
- 5-O-(L-seryl)-dTMP in DNA (MNXM1563367; rheaG:18046)
- phosphate (MNXM9; chebi:43474), HO4P, charge -2, SMILES [H]OP(=O)([O-])[O-]

The same reaction in each source database:
- Rhea 71567: 5-phosphomethyl-dUMP in DNA + L-serine = 5-O-(L-seryl)-dTMP in DNA + phosphate
